slc30a2 (ZFIN:ZDB-GENE-041014-347)
GO-CAM causal activity model. Organism: Danio rerio.

Annotated activities:
- slc30a2 acts causally upstream of or within zinc ion transport [sequence similarity: PMID 16500426]
- slc30a2 has zinc ion transmembrane transporter activity [sequence similarity: PMID 16500426]